Main TLR4 signalling pathways
COVID-19 and Toll-Like Receptor 4 (TLR4): SARS-CoV-2 May Bind and Activate TLR4 to Increase ACE2 Expression, Facilitating Entry and Causing Hyperinflammation. Mohamed M. Aboudounya, et al. Mediators Inflamm. 2021;2021:8874339. PMC7811571, F2

Overview of the main TLR4 signalling pathways. TLR4 can be activated by LPS (classical PAMP), DAMPs, or viral PAMPs. LPS is also picked up by the LPS-binding protein (LBP) present in the blood and in extracellular fluid in tissues. LPS is transferred from LBP to the coreceptor CD14. Recognition by MD2 and TLR4 binding results in the nuclear induction of transcription factors NF-κB and AP-1 via the MyD88-dependent pathway involving IRAKs, TABs, TAK, MAP kinases, and IKK isoforms. This results in the transcription of proinflammatory cytokines and regulators of cell proliferation, survival, and differentiation. In fibroblasts, this pathway mediates myofibroblast differentiation and results in CTGF and collagen production [], while the alternative pathway is endosomal and involves TRIF and TRAM complex formation at the TIR domain. The alternative pathway results in the expression of anti-inflammatory cytokines, interferons α and β regulated by interferon regulatory factor 3 (IRF3), in addition to some NF-κB nuclear translocation. “Cross-talk” activation between the two pathways is indicated by brown arrows. Adaptors and cascade proteins are usually in homodimers, like the TLR4 receptor [], but were omitted here for simplicity.

Possible Homo sapiens genes, matched automatically to the figure's text: TLR4, LBP, MAL, MYD88, TRAF6, TAB2, TAB3, TRAF3, TBK1, IRF3, IL1B
